# Pcdhga10
Organism: Mus musculus

Ligands in cell-cell communication lists:
- Pcdhga10: listed by CellChatDB v2, ConnectomeDB2025; PCDH signalling; cell-cell contact; PMID 35253643, 32694982, 20679223, 25171406